Regulon: DVU0436 regulon
Species: Desulfovibrio vulgaris Hildenborough
Database: RegPrecise 3
Regulator family: TetR
Regulator locus tag: DVU0436
Regulog: DVU0436 - Desulfovibrionales
Regulator type: Transcription factor
Size: 3 genes in 1 operons
Method: comparative genomics reconstruction; positions are relative to the first gene's start codon

Regulated operons:
Operon DVU0436-DVU0437-DVU0438
  Site: TGGCTAAACGGTCGTTTAGAAA at 10 (score 7)
  DVU0436: Transcriptional regulator, TetR family
  DVU0437: efflux transporter, RND family, MFP subunit
  DVU0438: RND multidrug efflux transporter; Acriflavin resistance protein
